CircFASN/miR-33a regulatory system in TAC-induced disruption of lipid homeostasis
The circFASN/miR-33a pathway participates in tacrolimus-induced dysregulation of hepatic triglyceride homeostasis. Chenzhi Zhang, et al. Signal Transduct Target Ther. 2020;5:23. PMC7099020, F8

Schematic representation of the circFASN/miR-33a regulatory system in TAC-induced disruption of lipid homeostasis.

Text mining of the figure suggests these Homo sapiens genes: AKT2, AKT3, AKT1
